MNXR117187: tRNA pseudouridine65 synthase

Reaction: a uridine65 in tRNA (MNXM13190) = a pseudouridine65 in tRNA (MNXM9192)
Mass and charge balanced.
Compounds:
- a uridine65 in tRNA (MNXM13190; metacycM:tRNA-uridine65), C9H10N2O12P2*2, charge -2, SMILES [*]OP(=O)([O-])OC[C@H]1O[C@@H](N2C=CC(=O)NC2=O)[C@H](O)[C@@H]1OP(=O)([O-])O[*]
- a pseudouridine65 in tRNA (MNXM9192; metacycM:tRNA-pseudouridine65), C9H10N2O12P2*2, charge -2, SMILES [*]OP(=O)([O-])OC[C@H]1O[C@@H](C2=CNC(=O)NC2=O)[C@H](O)[C@@H]1OP(=O)([O-])O[*]
EC numbers: 5.4.99.26 (tRNA pseudouridine(65) synthase)

The same reaction in each source database:
- MetaCyc RXN-11840: a uridine65 in tRNA => a pseudouridine65 in tRNA
- ModelSEED rxn22180 (tRNA pseudouridine65 synthase; RXN-11840.c; TruC; YqcB; tRNA-uridine65 uracil mutase): tRNA-uridine65 = tRNA-pseudouridine65
